RHEA:44996: acetoacetyl-CoA + (R)-carnitine = O-3-oxobutanoyl-(R)-carnitine + CoA

Participants:
- acetoacetyl-CoA [acetoacetyl-CoA(4−)]: CHEBI:57286; formula C25H36N7O18P3S, charge -4; SMILES CC(=O)CC(=O)SCCNC(=O)CCNC(=O)[C@H](O)C(C)(C)COP(=O)([O-])OP(=O)([O-])OC[C@H]1O[C@@H](n2cnc3c(N)ncnc32)[C@H](O)[C@@H]1OP(=O)([O-])[O-]
- (R)-carnitine: CHEBI:16347; formula C7H15NO3, charge 0; SMILES C[N+](C)(C)C[C@H](O)CC(=O)[O-]
- O-3-oxobutanoyl-(R)-carnitine [(R)-acetoacetylcarnitine]: CHEBI:84841; formula C11H19NO5, charge 0; SMILES CC(=O)CC(=O)O[C@H](CC(=O)[O-])C[N+](C)(C)C
- CoA [coenzyme A(4−)]: CHEBI:57287; formula C21H32N7O16P3S, charge -4; SMILES CC(C)(COP(=O)([O-])OP(=O)([O-])OC[C@H]1O[C@@H](n2cnc3c(N)ncnc32)[C@H](O)[C@@H]1OP(=O)([O-])[O-])[C@@H](O)C(=O)NCCC(=O)NCCS
Reaction SMILES (left to right): CC(=O)CC(=O)SCCNC(=O)CCNC(=O)[C@H](O)C(C)(C)COP(=O)([O-])OP(=O)([O-])OC[C@H]1O[C@@H](N2C=NC3=C2N=CN=C3N)[C@H](O)[C@@H]1OP(=O)([O-])[O-].C[N+](C)(C)C[C@H](O)CC(=O)[O-]>>CC(=O)CC(=O)O[C@H](CC(=O)[O-])C[N+](C)(C)C.CC(C)(COP(=O)([O-])OP(=O)([O-])OC[C@H]1O[C@@H](N2C=NC3=C2N=CN=C3N)[C@H](O)[C@@H]1OP(=O)([O-])[O-])[C@@H](O)C(=O)NCCC(=O)NCCS
Status: approved, chemically balanced.
Specific form of: (R)-carnitine + an acyl-CoA = an O-acyl-(R)-carnitine + CoA (RHEA:45068)

Enzymes curated in Swiss-Prot (4 proteins, 4 organisms):
- Homo sapiens (Human): CRAT, Carnitine O-acetyltransferase (P43155; physiological direction left-to-right; experimental; PMID:23485643)
- Columba livia (Rock dove): CRAT, Carnitine O-acetyltransferase (P52826; physiological direction left-to-right; by similarity)
- Mus musculus (Mouse): Crat, Carnitine O-acetyltransferase (P47934; physiological direction left-to-right; by similarity)
- Rattus norvegicus (Rat): Crat, Carnitine O-acetyltransferase (Q704S8; physiological direction left-to-right; by similarity)

Literature: PMID:23485643
